Complex: KPNA3-KPNB1 complex
Species: Homo sapiens
Database: CORUM
Description: The KPNA3-KPNB1 complex was shown to perform the nuclear import of proteins such as the shuttling RNA-binding protein hnRNP K and the chromatin-bound protein RCC1.
Synonyms: Importin alpha4-importin beta complex
Functions: nucleus; cytoplasm; protein import into nucleus
Cell line: in vitro
Purification: surface plasmon resonance; fluorescence microscopy
Reference: PMID 10523667

Subunits (2):
- KPNA3 (karyopherin subunit alpha 3): Importin subunit alpha-4
- KPNB1 (karyopherin subunit beta 1): Importin subunit beta-1
